Pathway figure: An ApoA-I Mimic Peptide of 4F Promotes SDF-1A Expression in Endothelial Cells Through PI3K/Akt/ERK/HIF-1A Signaling Pathway
Paper: An ApoA-I Mimic Peptide of 4F Promotes SDF-1α Expression in Endothelial Cells Through PI3K/Akt/ERK/HIF-1α Signaling Pathway. Kaixuan Lv, et al. Front Pharmacol. 2021;12:760908. PMC8801807, F8
Text mining of the figure suggests these Homo sapiens genes: PIK3CA, PIK3CB, PIK3CD, PIK3CG, PIK3R3, PIK3R4, PIK3R5, PIK3R6, PIK3R1, PIK3R2, AKT1, AKT2, AKT3, EPHB2, MAPK1, MAPK3

Caption: Schematic diagram for 4F promoting SDF-1α expression in vascular endothelial cells. 4F can upregulate the levels of HIF-1α in mice and endothelial cells by activating PI3K/Akt/ERK signaling pathway and thus promoting the level of SDF-1α. Elevated SDF-1α in blood circulation may mobilize EPCs in the bone marrow to migrate to the site of vascular intimal injury where EPCs differentiate into mature ECs and participate in the repair of vascular endothelial injury.
